PDIA2 (Homo sapiens): relations recorded in Comparative Toxicogenomics Database

PDIA2 is affected by Arsenic [PMID 36861143]; L-ascorbic acid [PMID 19197388]; N-methyl-4-phenylpyridinium [PMID 15353226]; Resveratrol [PMID 23557933]; acrylamide [PMID 32763439]; benzo[a]pyrene [PMID 22316170, 27901495]; birabresib [PMID 35486664]; bis(2-ethylhexyl) phthalate [PMID 29945229, 31163220]; cadmium atom [PMID 16440303]; cadmium dichloride [PMID 16440303]; chlorpromazine [PMID 15924885]; cisplatin [PMID 27392435]; cyclosporin A [PMID 20106945, 21632981, 25562108]; lactacystin [PMID 15353226]; malathion [PMID 37047231]; sodium arsenite [PMID 19294697]; triclosan [PMID 30510588]; valproic acid [PMID 29154799].